Uncoupling of oxidative phosphorylation leading to growth inhibition via increased cytosolic calcium
Adverse outcome pathway 265, AOP-Wiki. Short name: Uncoupling of OXPHOS leading to growth inhibition 3
OECD status: Under Development

Abstract:
The proposed project aims to develop a network of AOPs for mitochondrial uncoupler mediated adverse effects on aquatic organisms.

Events in order:
1. Molecular initiating event: Decrease, Coupling of oxidative phosphorylation [cellular level]
2. Key event: Increase, Cytosolic calcium [cellular level]
3. Key event: Increase, Cell injury/death [cellular level]
4. Adverse outcome: Decrease, Growth [individual level]

Causal links:
- Decrease, Coupling of oxidative phosphorylation leads to Increase, Cytosolic calcium (adjacent, evidence moderate)
- Increase, Cytosolic calcium leads to Increase, Cell injury/death (adjacent, evidence moderate)
- Increase, Cell injury/death leads to Decrease, Growth (adjacent, evidence moderate)

Life stages: Not Otherwise Specified, All life stages
Sex: Unspecific

Background:
The mitochondrion is central for diverse types of physiological processes, such as energy production, cell cycle regulation, lipid metabolism and ion homeostasis. Mitochondrial dysfunction has frequently been reported as a common (eco)toxicological effect induced by a wide range of environmental stressors through direct or indirect modes of action (Meyer et al., 2013). Chemical mediated mitochondrial dysfunctions are tightly associated with various diseases in human, such as neurodegeneration, cardiovascular malfunction, diabetes and cancer, and multiple types of effects in wildlife, such as metabolic disorders, growth arrest, developmental abnormalities, reproduction failure, mortality and population decline (Meyer et al., 2013). Several mitochondrial dysfunction related MIEs have been well characterized, such as uncoupling of oxidative phosphorylation (OXPHOS) and inhibition of specific protein complexes in the mitochondrial electron transport chain. These MIEs commonly affect the mitochondrial membrane potential and ATP synthetic processes, inhibit protein and lipid sythetic processes, modulate plasma membrane ion transporter activities and trigger cell death.

Evidence for chemical initiation (Decrease, Coupling of oxidative phosphorylation):
Decreased coupling of oxidative phosphorylation can be directly triggered by “uncouplers” as a molecular initiating event.
- Most of the chemical uncouplers are protonophores, a type of proton binders that can translocate protons across membranes. These protonophores share several common structural characteristics, such as bulky hydrophobic moiety, an acid dissociable group and a strong electron-withdrawing group (Terada 1990). Weak acids such as phenols, benzimidazoles and salicylic acids are considered potential protonophores.
- Classical uncouplers, such as carbonyl cyanide-p-trifluoromethoxyphenylhydrazone (FCCP), carbonyl cyanide m-chlorophenyl hydrazone (CCCP), 2,4-dinitrophenol (DNP), pentachlorophenol (PCP) and SF-6847 (Terada 1990).
- Newer uncouplers, such as triclosan (Shim 2016; Weatherly 2016), emodin (Sugiyama 2019), and hydroxylated polybrominated diphenyl ethers (PBDEs) (Legradi 2014) have been widely investigated in vertebrates.
- Computational predictions based on quantitative structure-activity relationships (Russom 1997; Schultz 1997; Naven 2012; Dreier 2019; Troger 2020) and in vitro high-throughput screening (Escher 2002; Attene-Ramos 2013; Attene-Ramos 2015; Xia 2018) have facilitated the identification and classification of potential uncouplers from a large list of chemicals.

Regulatory relevance (Decrease, Growth):
Growth is a regulatory relevant chronic toxicity endpoint for almost all organisms. Multiple OECD test guidelines have included growth either as a main endpoint of concern, or as an additional endpoint to be considered in the toxicity assessments. Relevant test guidelines include, but not only limited to:
-Test No. 201: Freshwater Alga and Cyanobacteria, Growth Inhibition Test
-Test No. 208: Terrestrial Plant Test: Seedling Emergence and Seedling Growth Test
-Test No. 211: Daphnia magna Reproduction Test
-Test No. 212: Fish, Short-term Toxicity Test on Embryo and Sac-Fry Stages
-Test No. 215: Fish, Juvenile Growth Test
-Test No. 221: Lemna sp. Growth Inhibition Test
-Test No. 228: Determination of Developmental Toxicity to Dipteran Dung Flies (Scathophaga stercoraria L. (Scathophagidae), Musca autumnalis De Geer (Muscidae))
-Test No. 241: The Larval Amphibian Growth and Development Assay (LAGDA)
-Test No. 407: Repeated Dose 28-day Oral Toxicity Study in Rodents
-Test No. 408: Repeated Dose 90-Day Oral Toxicity Study in Rodents
-Test No. 416: Two-Generation Reproduction Toxicity
-Test No. 422: Combined Repeated Dose Toxicity Study with the Reproduction/Developmental Toxicity Screening Test
-Test No. 443: Extended One-Generation Reproductive Toxicity Study
-Test No. 453: Combined Chronic Toxicity/Carcinogenicity Studies

Known modulating factors:
Modulating Factor (MF) | Influence or Outcome | KER(s) involved
| |